# LUZP4
Organism: Homo sapiens
Identifier: Q9P127
Protein name: Leucine zipper protein 4

Regulation collected from pathway and interaction resources:
1. Binding partners, no direction known: APPBP2 [HuRI, IntAct; PMID 25416956, 32296183]; CLK2 [HuRI, IntAct; PMID 25416956, 32296183]; DDX39B [HINT, HuRI; PMID 25662211]; EMD [HINT, HuRI, IntAct; PMID 25910212, 25416956, 32296183]

Intercellular roles and location: intracellular